Depurination

Organism: Homo sapiens
Source: Reactome R-HSA-73927; GO: depurination (GO:0045007)

Depurination of a damaged nucleotide is mediated by a purine-specific DNA glycosylase. The glycosylase cleaves the N-C1' glycosidic bond between the damaged DNA base and the deoxyribose sugar, generating a free base and an abasic i.e. apurinic/apyrimidinic (AP) site (Slupphaug et al. 1996, Parikh et al. 1998).
References, PMID: 8900285, 9724657

Parent pathway: Base-Excision Repair, AP Site Formation
Contains the pathways:
- Recognition and association of DNA glycosylase with site containing an affected purine (followed by: Cleavage of the damaged purine)
- Cleavage of the damaged purine

Participating genes (sub-pathways included) (36): ACD, H2AB1, H2AC14, H2AC18, H2AC20, H2AC4, H2AC6, H2AC7, H2AJ, H2AX, H2AZ2, H2BC1, H2BC11, H2BC12, H2BC12L, H2BC13, H2BC14, H2BC15, H2BC17, H2BC21, H2BC26, H2BC3, H2BC4, H2BC5, H2BC9, H3-4, H4C1, MPG, MUTYH, NEIL3, OGG1, POT1, TERF1, TERF2, TERF2IP, TINF2